Relations of Homo sapiens HMOX1 in Comparative Toxicogenomics Database, through Pathway Commons (part 2 of 2)
This database curates links between chemicals and genes. Its gene-to-gene pairs are inferred by rule, often only because both genes are linked to the same chemical, so the cited papers may not show a direct effect.

HMOX1 is affected by Gingerenone A [PMID 36135333]; Glucosamine [PMID 18077487]; Glucose [PMID 14766238, 19924377, 21333731, 23770986, 23954465, 28400208 and 6 more]; Glutathione ethyl ester [PMID 25246272]; Glyphosate [PMID 35388968, 36584959, 36625791]; Goe 6976 [PMID 18357586]; Gold [PMID 25523186]; HEME [PMID 7538129, 8630002, 9089626, 9224953, 10874044, 10933875 and 8 more]; Indeno[1,2,3-cd]pyrene [PMID 32251684]; Iron [PMID 12393473, 20888885, 26419736]; KN-93 [PMID 28025122]; L-ascorbic acid [PMID 8743975, 10942521, 19683516, 21199573, 22053912, 23022510 and 4 more]; L-ascorbic acid 2-phosphate [PMID 34480604]; L-glutamic acid [PMID 33617922]; LY294002 [PMID 17420286, 18048804, 18357586, 19764090, 19781563, 20594940 and 24 more]; Lactic Acid [PMID 20566472, 30851411]; Licochalcone B [PMID 33647349]; Lithium [PMID 26074776]; Lucidone [PMID 22484158, 23712098]; Manganese [PMID 11181820, 18948096, 23832297]; MeIQx [PMID 20307560]; Mefloquine [PMID 32661532]; Mercury [PMID 12730625, 15297030, 16093525, 17244614, 17547211, 18078826 and 4 more]; Methanandamide [PMID 33076330]; N(alpha)-methyl-L-tryptophan [PMID 31054353].
HMOX1 is affected by N,N-dimethylformamide [PMID 31875996]; N-Nitrosopyrrolidine [PMID 32234424]; N-[2-(4-bromocinnamylamino)ethyl]isoquinoline-5-sulfonamide [PMID 16439612, 19483313]; N-acetyl-L-cysteine [PMID 7538129, 9152014, 9545559, 9747510, 10933875, 10942197 and 65 more]; N-benzyloxycarbonyl-L-leucyl-L-leucyl-L-leucinal [PMID 12441344, 18550526, 18835339, 30186748, 33434570]; N-methyl-4-phenylpyridinium [PMID 11181820, 21366594, 23272707, 24810058, 26048653, 27097841 and 4 more]; N-methylnicotinate [PMID 33148531]; N-tosyl-L-phenylalanyl chloromethyl ketone [PMID 15588712, 15965080]; NS-398 [PMID 23649692]; Neferine [PMID 20523338]; Nonidet P-40 [PMID 26552463]; Octachlorostyrene [PMID 18036774]; Omeprazole [PMID 16712795, 27725188]; Ophiopogonin D [PMID 35905946]; Pachymic acid [PMID 28578904]; Pentoxifylline [PMID 22461696]; PhIP [PMID 20307560]; Poloxamer [PMID 25964212]; Polpunonic acid [PMID 27751938]; Polystyrenes [PMID 25102311, 37084995]; Resveratrol [PMID 10942521, 15345140, 15588712, 15882976, 15965080, 16198371 and 31 more]; Ro 31-8220 [PMID 18048804, 18357586, 26275128]; Rosiglitazone [PMID 16597547, 18562925, 21333731, 21515302, 22917016, 24793810 and 3 more]; Rosmarinic Acid [PMID 31610155]; Rutecarpine [PMID 28025122].
HMOX1 is affected by S-(1,2-Dichlorovinyl)glutathione [PMID 36576512]; S-(1,2-dichlorovinyl)-L-cysteine [PMID 33725128, 35811015, 36576512]; S-allylcysteine [PMID 32141582]; S-butyl-DL-homocysteine (S,R)-sulfoximine [PMID 12763371, 16631525, 18227147, 18332044, 19683516, 20888885 and 3 more]; S-nitrosoglutathione [PMID 8764571, 10423162]; SB 203580 [PMID 14647439, 15504750, 17433488, 18332044, 18357586, 18586083 and 19 more]; SB-202190 [PMID 15504750, 17196236, 25148906, 29796178]; SCH772984 [PMID 35123989]; Selegiline [PMID 28108387]; Selenium [PMID 20478284, 21481475]; Silver [PMID 17244614, 22036727, 22240980, 22342292, 22546375, 24126012 and 6 more]; TEMPO [PMID 20888885]; Tanshinone I [PMID 32097614]; Thioctic Acid [PMID 19033392, 21315065, 22488045, 23649336, 23942037, 24361488 and 2 more]; Tiopronin [PMID 19800902]; Tiron [PMID 20934533, 22564156, 26945724]; Trichloroacetonitrile [PMID 35842135]; Triptolide [PMID 30682494]; Tungsten carbide [PMID 18078969, 23052192]; U0126 [PMID 17196236, 18508827, 23994249, 25246272, 26163453, 26542248 and 2 more]; Verapamil [PMID 21525764]; Vincristine [PMID 23649840]; Vitamin E [PMID 15571180, 24361488, 30513525, 35511042]; XAV939 [PMID 34480604]; Xanthatin [PMID 21568272].
HMOX1 is affected by Zinc deficiency [PMID 10473555, 16870260, 17074742, 17244614, 18593933, 22564156 and 3 more]; [6]-Shogaol [PMID 23899529, 25148906, 36341865]; acetylsalicylic acid [PMID 15901601]; acrolein [PMID 16480751, 18048804, 20015449, 22954530, 23416264, 24211530 and 6 more]; acrylamide [PMID 27836571, 28526328, 28606764, 29426002, 32763439, 33872730]; acrylonitrile [PMID 14644359]; actinomycin D [PMID 8764571, 9747510, 9808084, 15588712, 15965080, 18332044 and 8 more]; adefovir pivoxil [PMID 25596134]; aflatoxin B1 [PMID 27153756]; alexidine [PMID 32661532]; all-trans-retinal [PMID 25331497, 27751755]; all-trans-retinoic acid [PMID 16054129, 16882163, 20117194, 23830798, 25003661, 30309986]; allicin [PMID 27561292]; allopurinol [PMID 20888885, 22659318, 25091725]; alloxanthine [PMID 25091725]; alpha-hexylcinnamaldehyde [PMID 20566472, 26244607]; alpha-linolenic acid [PMID 17092368]; aminoguanidine [PMID 29148590, 33930484]; amiodarone [PMID 18020914, 19224547, 19774075, 25659768, 36586010]; ammonia [PMID 20217200]; ammonium chloride [PMID 12420312, 27867098]; ammonium hexachloroplatinate [PMID 24211530]; ammonium hydroxide [PMID 27867098]; amphotericin B [PMID 28534445]; ampicillin [PMID 25091725].
HMOX1 is affected by andrographolide [PMID 25110055, 29165873, 29355602, 35724838]; anthra[1,9-cd]pyrazol-6(2H)-one [PMID 12637567, 16171798, 16631525, 18289802, 18332044, 18404528 and 15 more]; antimonite [PMID 32076005]; antimony(0) [PMID 17547211]; antimycin A [PMID 33512557]; apocynin [PMID 19414066, 20934533, 26945724]; arachidonic acid [PMID 16704987, 17092368]; aristolochic acid A [PMID 24530882, 26260164]; arotinoid acid [PMID 34480604]; arsenite(3-) [PMID 10221271, 10445758, 10473555, 15175009, 15868481, 15894712 and 17 more]; artenimol [PMID 21547369]; asbestos [PMID 22398240]; astaxanthin [PMID 24157545, 33212048]; astemizole [PMID 32661532]; atazanavir sulfate [PMID 26968795]; atorvastatin [PMID 16410222]; auranofin [PMID 22008538]; azoxystrobin [PMID 33512557]; bafilomycin A1 [PMID 29796178, 33076330]; baicalein [PMID 37354967]; bathocuproine disulfonic acid [PMID 21242307]; benzene [PMID 19162166, 20359517, 21144877, 21325737, 36306860]; benzene-1,2,4-triol [PMID 24530881]; benzo[a]pyrene [PMID 11854143, 15894712, 19889059, 20106945, 21383588, 21569818 and 11 more]; benzo[a]pyrene diol epoxide I [PMID 19150397, 28593498, 36450496].
HMOX1 is affected by benzo[a]pyrene-7,8-dione [PMID 22053912]; benzoic acid [PMID 20566472]; benzyl bromide [PMID 20713136]; berberine [PMID 23954465]; bergaptol [PMID 19642688]; beta-naphthoflavone [PMID 15337587, 17292976, 19737606, 22258563, 32151702, 32858204]; bilirubin IXalpha [PMID 12690112, 20196124, 26968795]; bis(2-ethylhexyl) phthalate [PMID 31112013, 32050098, 34822940]; bisdemethoxycurcumin [PMID 17535857, 19188863, 23386263]; bisphenol A [PMID 23360430, 25047013, 25181051, 27143994, 28628672, 29214717 and 24 more]; bisphenol F [PMID 28628672, 34186270]; boric acid [PMID 30196486]; boron nitride [PMID 30644070]; bortezomib [PMID 15509775, 17895889, 20471514, 25913414, 35121005]; bosentan [PMID 29761207]; bromate salt [PMID 31755747]; bromoacetate [PMID 19753638, 31755747]; bromocriptine [PMID 21867702]; butan-1-ol [PMID 29432896]; butein [PMID 23318726]; butylated hydroxyanisole [PMID 18227147, 25922074, 29486183]; cadmium atom [PMID 2912370, 8077238, 8630002, 8760880, 10349844, 10473555 and 44 more]; cadmium dichloride [PMID 2759551, 7538129, 9152014, 9545559, 9722676, 9747510 and 63 more]; cadmium selenide [PMID 22342292]; cadmium sulfate [PMID 17244614, 21783983].
HMOX1 is affected by calcitriol [PMID 21592394]; calcium dichloride [PMID 21443188]; calcium oxalate [PMID 34333021]; cannabidiol [PMID 21542829, 26504004, 30349652, 30742662, 31052254, 31518892 and 3 more]; capsaicin [PMID 17979524, 36044967]; captan [PMID 35395341]; carbamazepine [PMID 17381134, 25091725, 25979313]; carbaryl [PMID 27829164]; carbonyl cyanide p-trifluoromethoxyphenylhydrazone [PMID 16039398]; carboplatin [PMID 26260164]; carmustine [PMID 16631525]; carnosic acid [PMID 23942037, 26686574]; carvedilol [PMID 11688356, 12227681]; catalpol [PMID 30682494, 37436358]; celastrol [PMID 17010675]; ceric oxide [PMID 19429248, 22960666, 25618551]; cerium trichloride [PMID 28954213]; chelator [PMID 30911355]; chenodeoxycholic acid [PMID 32152650]; chitosan [PMID 25542178]; chloramine T [PMID 26244607]; chloroacetaldehyde [PMID 25596134]; chlorobenzene [PMID 19800902]; chlorogenic acid [PMID 29136249]; chloromethylisothiazolinone [PMID 20713136].
HMOX1 is affected by chloropicrin [PMID 22516760, 24211530, 26352163, 31884112]; chlorpromazine [PMID 15924885, 25596134]; chlorpyrifos [PMID 19167454, 20691718, 23850137, 24793810, 33930485, 34289071]; chromium atom [PMID 16488005]; chromium(6+) [PMID 18924316, 19654923, 20186739, 28472532]; chrysin [PMID 23994249]; ciclopirox [PMID 19384570]; cidofovir anhydrous [PMID 25596134]; ciglitazone [PMID 16197558]; cilostazol [PMID 20131233, 21256160, 21660147]; cinnamaldehyde [PMID 16480751, 17178418, 18304597, 18482591, 19000754, 19033392 and 7 more]; cinnamyl alcohol [PMID 20566472, 23445166, 26244607]; cisplatin [PMID 15701814, 16837816, 18172885, 18289764, 18992762, 19561079 and 19 more]; citral [PMID 20491607, 26244607]; clodronic acid [PMID 25596134]; clozapine [PMID 18227147]; cobalt atom [PMID 3343248, 9511760, 16488005, 18078969, 22147119, 22173130 and 2 more]; cobalt dichloride [PMID 7626009, 9224953, 10814519, 10942197, 11043581, 11232018 and 25 more]; cobalt(2+) sulfate [PMID 20713136]; colforsin daropate hydrochloride [PMID 16439612, 19483313]; coniferyl aldehyde [PMID 26275128]; copper(II) chloride [PMID 17211630, 21242307, 24343273]; copper(II) oxide [PMID 19683516, 24343273, 32285662, 33839236]; copper(II) sulfate [PMID 16283523, 17244614, 19549813, 19683516, 25749341, 33839236 and 1 more]; cortisol [PMID 34480604].
HMOX1 is affected by crocidolite asbestos [PMID 7743507, 8118652, 15814490, 17365036, 18687144, 20831825 and 2 more]; crotonaldehyde [PMID 20471460, 21238556, 28947239]; curcumin [PMID 10925121, 14742295, 16243536, 17464175, 17535857, 17999991 and 31 more]; cyanocob(III)alamin [PMID 37263574]; cyanuric chloride [PMID 20713136]; cycloheximide [PMID 9747510, 15588712, 15965080, 18357586, 19781563, 20833156 and 2 more]; cyclophosphamide [PMID 19952508, 20038455, 20433640, 32197949, 32456565]; cyclosporin A [PMID 19224547, 20106945, 21632981, 23958496, 24973091, 25224403 and 7 more]; decabromodiphenyl ether [PMID 31039416, 31675489]; deguelin [PMID 33512557]; demethoxycurcumin [PMID 17535857, 19188863, 23386263]; deoxycholic acid [PMID 32152650, 32661532]; deoxynivalenol [PMID 23922676, 24355168, 26763390, 31863870, 34400200, 34677630 and 2 more]; desferrioxamine B [PMID 9747510, 10814519, 19384570, 20934533, 22564156, 25246272 and 2 more]; dexamethasone [PMID 19853017, 21420233, 21986892, 28628672]; dexmedetomidine [PMID 36858639]; diallyl disulfide [PMID 34887701, 34896185]; diallyl trisulfide [PMID 23412769, 23453443, 24489685, 25896937, 30317421, 34887701 and 1 more]; diazoxide [PMID 25371888]; dibenziodolium [PMID 20934533, 26945724]; dichloromethane [PMID 20359517, 30503853]; diclofenac [PMID 12763371, 18172885, 18227147, 19022234, 19952508, 27313093 and 1 more]; diethyl maleate [PMID 20491607, 25270620, 30261343, 33545341, 34480604, 35724838]; diethyl sulfate [PMID 20491607]; dihydroactinidiolide [PMID 33617922].
HMOX1 is affected by dihydroxyacetone [PMID 32506039]; dimethyl fumarate [PMID 20961405, 23942037, 26683377, 27277809, 28790194, 29950142 and 1 more]; dimethyl sulfate [PMID 20888885]; dimethyl sulfoxide [PMID 22118543, 26497626, 36305173]; dimethylarsinic acid [PMID 23192986]; dimethylarsinous acid [PMID 19945496, 23876855]; dioxygen [PMID 9747510, 10814519, 11356853, 11406497, 15708121, 16373842 and 22 more]; diphenylcyclopropenone [PMID 20491607, 25236440]; dipotassium bis[mu-tartrato(4-)]diantimonate(2-) trihydrate [PMID 17547211, 28713220]; diquat [PMID 20826540, 21172416, 36851058]; disulfiram [PMID 20566472, 24690739, 32661532, 32712770]; dithianon [PMID 35395341]; dithionite(2-) [PMID 33617922]; docosahexaenoic acid [PMID 23288142, 24157545, 26163453, 30769081]; dopamine [PMID 21735318]; dorsomorphin [PMID 24211276, 24355171, 25575725, 26634892, 27188386, 31678598 and 1 more]; doxorubicin [PMID 12187937, 12714334, 15504458, 17481944, 18845130, 19915844 and 13 more]; duroquinone [PMID 35077135]; echinacoside [PMID 22735309]; elesclomol [PMID 18723479]; ellagic acid [PMID 22386815, 23546295]; emodin [PMID 34875353]; entinostat [PMID 26272509, 27188386]; epichlorohydrin [PMID 24211530]; ergosta-4,6,8(14),22-tetraen-3-one [PMID 28578904].
HMOX1 is affected by eriodictyol [PMID 16799064, 28978146, 37020356]; erythromycin A [PMID 23291319]; etacrynic acid [PMID 20934533, 25817893, 26945724, 35724838]; ethanol [PMID 15602829, 17295091, 17433488, 20861358, 22484158, 22552773 and 14 more]; ethionamide [PMID 26708503]; ethyl methanesulfonate [PMID 23649840]; ethylbenzene [PMID 20359517, 24053957]; ethylene glycol bis(2-aminoethyl)tetraacetic acid [PMID 18357586, 21443188]; ethylene glycol dimethacrylate [PMID 26244607]; eugenol [PMID 20566472, 20713136, 23445166, 26244607, 30806763, 31967339]; exendin-4 [PMID 30253173]; farnesol [PMID 30806763]; fenofibrate [PMID 25596134, 34520103]; fenpyroximate [PMID 33512557]; ferrosoferric oxide [PMID 30098274]; ferrostatin-1 [PMID 36450496]; fisetin [PMID 16799064, 30076913]; flame retardant [PMID 26808241, 30133003]; fluprostenol [PMID 33486071]; folic acid [PMID 37263574]; formononetin [PMID 34077701]; fructose [PMID 31655124]; fucoxanthin [PMID 23358145]; fullerene [PMID 22342292]; fulvestrant [PMID 16298037, 19781563].
HMOX1 is affected by furazolidone [PMID 26687534, 27996348]; gallic acid [PMID 29061316]; gallocatechin [PMID 29061316]; gamma-linolenic acid [PMID 17092368, 20664735]; garcinol [PMID 36629037]; gedunin [PMID 17010675]; geldanamycin [PMID 25645596]; gemcitabine [PMID 35913601]; genistein [PMID 9722676, 18404528, 22228119, 22659318, 23452621, 34363818]; geraniol [PMID 20713136, 30806763]; ginkgolide B [PMID 32976958]; ginsenoside Rb1 [PMID 19781563]; glutathione [PMID 8743975, 16631525, 18078826, 18332044, 20020861, 20888885 and 5 more]; glycerol [PMID 20491607]; glycochenodeoxycholic acid [PMID 32152650]; glycocholic acid [PMID 32152650]; glycodeoxycholic acid [PMID 32152650]; glyoxal [PMID 23445166, 25724174]; gold molecular entity [PMID 30096344]; harman [PMID 35985368]; hemin [PMID 3343248, 8764571, 9337616, 9722676, 10349844, 10473555 and 44 more]; herbimycin [PMID 9722676]; hesperetin [PMID 15316927, 31153982]; hexadecanoic acid [PMID 32976958, 37117602]; hexamethylene diisocyanate [PMID 24211530].
HMOX1 is affected by hexanal [PMID 28947239]; hexane [PMID 20566472, 30503853]; hydralazine [PMID 32530271]; hydrocarbon [PMID 34653646]; hydrogen peroxide [PMID 7538129, 7743507, 9337616, 9511760, 9747510, 10218639 and 39 more]; hydroquinone [PMID 17464197, 21059386, 23290930, 28645578, 29508652, 30547568 and 5 more]; hydroxycitronellal [PMID 20491607]; hypochlorous acid [PMID 17980396, 18156441, 19376150]; idarubicin [PMID 26260164]; imatinib methanesulfonate [PMID 17420286]; indirubin-3'-monoxime [PMID 18958680]; indolin-2-one [PMID 22245129]; indoline [PMID 35870111]; indometacin [PMID 25110317, 28628672, 29027214, 36868495]; iohexol [PMID 29705293]; irinotecan [PMID 34699766]; iron dichloride [PMID 35984750]; iron trichloride [PMID 28645578]; iron(2+) sulfate (anhydrous) [PMID 20934533, 26945724]; iron(III) citrate [PMID 29959986]; isoeugenol [PMID 20491607, 20566472, 23445166]; isoimperatorin [PMID 19642688]; isoprenaline [PMID 15179140, 19483313, 20003209, 21823215, 22908232, 24929186 and 1 more]; isorhamnetin [PMID 24337631, 25716194, 27151496]; ivermectin [PMID 32959892].
HMOX1 is affected by kaempferol [PMID 25111660]; kahweol [PMID 31306736]; ketoconazole [PMID 22659318]; lansoprazole [PMID 16712795, 19628634, 19764090, 28412091]; lapatinib [PMID 26958860]; lead diacetate [PMID 12774885, 25270620, 26498409, 26542248, 27562236, 29447957 and 4 more]; lead nitrate [PMID 23391631, 34189835]; lead(0) [PMID 15297030, 16093525, 18078826, 22120038, 26600472, 30476502 and 3 more]; limonene [PMID 20491607]; linalool [PMID 29029310]; linoleic acid [PMID 26879219]; linsidomine [PMID 8764571, 10423162]; lipopolysaccharide [PMID 16415329, 20519841, 21355878, 22000456, 22080918, 22169119 and 24 more]; lithium chloride [PMID 23527032, 30672058]; lithocholic acid [PMID 31472180]; loliolide [PMID 30231594]; lopinavir [PMID 26968795]; losartan [PMID 28578904]; lovastatin [PMID 20594940, 21910007]; luteolin [PMID 22864849, 32268164, 34217685, 34699766]; lycopene [PMID 28974442]; lysophosphatidylcholine [PMID 9808084]; manidipine [PMID 15085064]; melatonin [PMID 10942521]; menadione [PMID 12414654, 19386027, 23410634].
HMOX1 is affected by mercury dibromide [PMID 26272509, 27188386]; mercury dichloride [PMID 7538129, 8612205, 9544699, 9863766, 16507785, 17244614 and 4 more]; mesalamine [PMID 27818126]; metformin [PMID 19022234, 21457706, 23707609, 25596134, 33838154]; methotrexate [PMID 15120968, 21678067, 25575725, 29027214, 29935243]; methyl methanesulfonate [PMID 22100608, 23649840]; methyl non-2-ynoate [PMID 20491607]; methyl salicylate [PMID 20566472]; methylarsonic acid [PMID 15345372, 23192986, 24091636]; methylarsonous acid [PMID 18336854, 18417180, 19095002, 19945496, 20886546, 23876855 and 1 more]; methylglyoxal [PMID 22917016, 28986142, 29148590, 33930484]; methylisothiazolinone [PMID 30806763, 31629900]; methylmercury chloride [PMID 20402460, 27298056, 27729293, 28001369, 28736149, 30769081 and 4 more]; methylmercury compound [PMID 18815141, 21351162, 21435368, 22129749, 23541843]; methylparaben [PMID 31745603]; methylselenol [PMID 19625696]; microcystin-LR [PMID 20600217, 20722399, 34863901, 37342990]; midostaurin [PMID 17420286]; miquelianin [PMID 24929186]; monascin [PMID 23331247]; monothioglycerol [PMID 26244607]; motexafin gadolinium [PMID 16357179]; myricetin [PMID 16799064]; n-propyl gallate [PMID 20491607]; naphthalene-1,2-diol [PMID 25807370].
HMOX1 is affected by naphthoquinone [PMID 20695460, 23811387]; nickel atom [PMID 19033392, 23195993, 23788629, 24084258]; nickel dichloride [PMID 16806455, 17312168, 17547211, 18830972, 21111804, 22110744 and 1 more]; nickel sulfate [PMID 16314067, 19033392, 20146380, 20491607, 20566472]; nifedipine [PMID 21525764]; nitric oxide [PMID 9699677, 15220209, 19131585]; nitrogen dioxide [PMID 10715624, 27206323]; nitroglycerin [PMID 17092343, 17470570, 17541025]; nitroprusside [PMID 8764571, 10349844, 10423162, 16439612]; o-xylene [PMID 20359517, 21144877]; ochratoxin A [PMID 15994020, 16251485, 17316727, 19414514, 23358140, 26260164 and 4 more]; octadecanoic acid [PMID 26739624]; oleanolic acid [PMID 35690101]; oleic acid [PMID 26634892, 32976958]; organometallic compound [PMID 22173130]; organoselenium compound [PMID 25167922]; oxidonitrogen(1+) [PMID 12393473]; oxidopamine [PMID 17676812, 17855475, 33486071]; ozone [PMID 9174121, 10715624, 12763055, 16716893, 17095637, 18274635 and 9 more]; p-chloromercuribenzoic acid [PMID 26272509, 27188386]; p-cresol [PMID 29214717]; paeoniflorin [PMID 23403272]; panobinostat [PMID 26272509, 27188386]; pantothenol [PMID 19397697]; paracetamol [PMID 11019995, 11264010, 12540782, 12646564, 12705907, 12958197 and 38 more].
HMOX1 is affected by paraquat [PMID 11181820, 15527874, 15728566, 16263688, 16328009, 16555045 and 28 more]; pentachlorophenol [PMID 30590774]; pentaerythritol tetranitrate [PMID 17092343, 17541025, 17641250]; perfluorodecanoic acid [PMID 23567314]; perfluorododecanoic acid [PMID 23567314]; perfluorohexanesulfonic acid [PMID 23567314]; perfluorononanoic acid [PMID 32588087]; perfluorooctane-1-sulfonic acid [PMID 20200220, 23567314, 26844784, 27153767, 32790152]; perfluorooctanoic acid [PMID 19162173, 25868421, 26879310, 30547568, 32588087, 32790152 and 1 more]; perfluoroundecanoic acid [PMID 23567314]; phenethyl caffeate [PMID 20226179, 20950636, 21472898, 23942037]; phenethyl isothiocyanate [PMID 20402460, 22664424, 25246272, 26945724]; phenobarbital [PMID 17381134, 19084549, 19159669, 19162173, 19270015, 19482888 and 3 more]; phenol [PMID 17547211]; phenylmercury acetate [PMID 26272509, 27188386]; phlorizin chalcone [PMID 26028482]; phorbol 13-acetate 12-myristate [PMID 7538129, 9511760, 18958680, 24632381]; phosgene [PMID 21945045]; picoxystrobin [PMID 33512557]; pinostrobin [PMID 37777166]; pioglitazone [PMID 30965670]; platycodin D [PMID 24854572]; plumbagin [PMID 20028456]; polychlorobiphenyl [PMID 21334430, 24361488]; polycyclic arene [PMID 23900936].
HMOX1 is affected by polymyxin B2 [PMID 37088170, 37354967]; polyphenol [PMID 30316844]; polysorbate [PMID 26244607]; polysorbate 40 [PMID 17225922]; porfimer [PMID 16462769]; potassium bromate [PMID 25618551, 30008028, 30559759]; potassium dichromate [PMID 16775837, 17420218, 18332044, 19167472, 25409916, 26260164]; procyanidin B1 [PMID 30544155]; progesterone [PMID 17404688, 18070364, 21770760]; propan-2-ol [PMID 20566472]; propranolol [PMID 19483313, 24929186]; protein kinase inhibitor [PMID 26385185]; pterostilbene [PMID 22450950, 25111660, 31139082, 33930484, 34474091]; puromycin [PMID 26260164]; pyrimidifen [PMID 33512557]; pyrrolidine dithiocarbamate [PMID 9837857, 16972258]; quercetin [PMID 14563492, 15118350, 15876423, 16171798, 16303981, 16647178 and 26 more]; quercetin 4'-O-beta-D-glucopyranoside [PMID 32602595]; quinolin-8-ol [PMID 21632981]; raloxifene hydrochloride [PMID 16298037, 19059307, 20888885]; reactive oxygen species [PMID 22019695, 25800948, 26404762]; resorcinol [PMID 30806763]; rifampicin [PMID 22258563, 31678598]; ritonavir [PMID 15504750, 26968795]; roflumilast [PMID 33757793].
HMOX1 is affected by rotenone [PMID 17657281, 17702527, 22659318, 23186747, 24451142, 26968795 and 5 more]; rottlerin [PMID 18048804, 18357586, 21238556, 24211276, 30626086]; saponin [PMID 30682494]; sesquiterpene [PMID 30672058]; silibinin [PMID 22709784, 23331247]; silicon atom [PMID 22263782]; silicon dioxide [PMID 19073995, 19602432, 22300531, 22431001, 23806026, 25351596 and 3 more]; silver molecular entity [PMID 30096344, 32447489]; silver(1+) nitrate [PMID 17244614, 27180073]; simvastatin [PMID 16375908, 16628357, 17928392, 18787804, 20368269, 20594940 and 4 more]; sodium arsenate [PMID 7538129, 11353140, 12727804, 12745069, 16882884, 21129479]; sodium arsenite [PMID 2912370, 8612205, 9224953, 9337616, 9511760, 9535875 and 135 more]; sodium dichromate [PMID 9744536, 22110744, 22155349]; sodium dodecyl sulfate [PMID 12815608, 20566472, 30806763, 31734321]; sodium fluoride [PMID 25798649, 28012895, 30633982, 36736877]; solanesol [PMID 25645596, 37586544]; staurosporine [PMID 12788823, 18048804, 28108387]; styrene oxide [PMID 15582351]; succimer [PMID 26378955]; sulforaphane [PMID 16890772, 18417180, 18619545, 19033392, 19071154, 19558496 and 34 more]; sulindac [PMID 18636201]; sunitinib [PMID 31533062]; superoxide [PMID 19323979]; surfactin peptide [PMID 20833156]; tacrolimus hydrate [PMID 23958496, 26260164, 29362864].
HMOX1 is affected by tamoxifen [PMID 16298037, 19059307]; tebufenpyrad [PMID 33512557]; temozolomide [PMID 31758290]; tert-butyl hydroperoxide [PMID 12414654, 15336504, 16636651, 17295091, 18812229, 27050144 and 4 more]; testosterone [PMID 21592394]; tetrachloro-1,4-benzoquinone [PMID 25742418, 27393035]; tetrachloromethane [PMID 12963497, 14572336, 15496496, 15976192, 16309569, 16964402 and 15 more]; tetrahydropalmatine [PMID 20109541]; tetramethylpyrazine [PMID 18842672, 25056784, 26404762]; tetrathiomolybdate(2-) [PMID 19323979]; thapsigargin [PMID 29453283]; thiazoles [PMID 35870111]; thifluzamide [PMID 33512557]; thimerosal [PMID 16870260]; thiostrepton [PMID 22321511, 32661532]; thiram [PMID 23445166, 24211530, 36288636]; thymidine [PMID 11103787, 15841086]; thymine [PMID 11103787]; thymoquinone [PMID 24355171]; ticlopidine [PMID 18227147]; tideglusib [PMID 30965670]; tienilic acid [PMID 18227147]; titanium dioxide [PMID 19695317, 21671166, 22342292, 23557971, 23825117, 27060086 and 3 more]; tobramycin [PMID 26260164]; toluene [PMID 20359517, 21144877, 21381054, 28245982].
HMOX1 is affected by triacetin [PMID 30738890]; triacsin C [PMID 16704987]; tricetin [PMID 31176653]; trichloroacetaldehyde [PMID 31755747]; trichloroacetic acid [PMID 31755747]; trichloroethene [PMID 20359517, 25549359, 33387578]; trichostatin A [PMID 21319187, 24973648, 26272509, 28542535]; triclosan [PMID 30510588]; trimethyltin [PMID 27729293]; tris(2-butoxyethyl) phosphate [PMID 29024780]; troglitazone [PMID 16597547, 19631733, 25596134, 31294483]; tungsten molecular entity [PMID 28666766]; tunicamycin [PMID 24291486, 29453283, 30253173, 36586010]; tyrphostin AG 1478 [PMID 17196236]; urea [PMID 11592956]; urethane [PMID 28818685]; valproic acid [PMID 17963808, 23179753, 23527032, 24383497, 25091725, 25979313 and 6 more]; vanillin [PMID 17178418]; wortmannin [PMID 18048804, 20028456, 23845594, 24423726, 34077701]; xanthohumol [PMID 23085367]; zinc acetate [PMID 16357179]; zinc dichloride [PMID 7538129, 16870260, 22202117, 27427241, 33645215]; zinc molecular entity [PMID 24035972]; zinc oxide [PMID 21769377, 22640810, 29289694, 36368621, 36535435]; zinc protoporphyrin [PMID 7524564, 12352873, 15345140, 15602829, 16462769, 18006204 and 31 more].
HMOX1 is affected by zinc pyrithione [PMID 19809895, 21424779, 23085594]; zinc sulfate [PMID 16330358, 17074742, 17244614, 23085594, 32712770]; ziram [PMID 25714994, 32712770]; zoledronic acid [PMID 24714768, 25596134, 35587103].
HMOX1 is in a complex with BACH1; G3BP1; HSF1; JUN; NFE2L2; RORA; SIRT6; SMARCA4; TP53.